Curated chemical-gene interactions, Comparative Toxicogenomics Database
Organism: Homo sapiens

The compound binds to protein:
- HRH3 (PMID 21928839)

Interactions in context:
- the compound binds to and results in increased activity of HRH2 protein (PMID 12010879)
- 3-fluoro-3-(3-fluoro-4-(pyrrolidin-1-ylmethyl)phenyl)-N-(2-methylpropyl)cyclobutanecarboxamide inhibits the reaction [the compound binds to HRH3 protein] (PMID 21928839)
- N-ethyl-3-fluoro-3-(3-fluoro-4-(pyrrolidinylmethyl)phenyl)cyclobutanecarboxamide inhibits the reaction [the compound binds to HRH3 protein] (PMID 21928839)
- the compound binds to and results in increased activity of HRH4 protein (PMID 11181941)
- [the compound binds to and results in increased activity of HRH4 protein] which results in increased abundance of Calcium (PMID 11181941)

Compound: N-methylhistamine (MeSH C048140)
